nickel subsulfide
Mus musculus, Comparative Toxicogenomics Database, MeSH C017557

Nickel subsulfide affects the expression of mRNA:
- Ak4, Atf3, Bnip3, Ccng2, Cdkn1a, Eef2, Egln1, Ero1a, Gpi1, Gpr137b, Hk2, Ier3, Junb, Ldha, Mknk1, Mt1, Ndrg1, P4ha2, Pfkl, Pkm, Slc2a1, Tpi1 (PMID 12729255)

Nickel subsulfide results in decreased expression of mRNA:
- Aldh1a1, Gstt1, Wt1 (PMID 12729255)

Nickel subsulfide results in increased expression of protein:
- Hif1a, Ndrg1 (PMID 14729612)

Nickel subsulfide results in increased phosphorylation of protein:
- Akt1 (PMID 14729612)

Nickel subsulfide results in decreased expression of protein:
- Fhit (PMID 14971660)

Interactions in context:
- AKT1 protein affects the reaction [nickel subsulfide results in increased expression of HIF1A protein] (PMID 14729612)
- AKT1 protein affects the reaction [nickel subsulfide results in increased expression of NDRG1 protein] (PMID 14729612)
- Ascorbic Acid deficiency affects the reaction [GULO affects the susceptibility to nickel subsulfide] (PMID 21878346)
- GULO affects the abundance of nickel subsulfide (PMID 21878346)
- GULO affects the susceptibility to nickel subsulfide (PMID 21878346)
